TMOD3 (tropomodulin 3 (ubiquitous))
Signalling relations curated in SPIKE. Organism: Homo sapiens.

Interacts with: MAP3K3 (Y2H) [PMID 14743216, 17145710]; GRB2 (Y2H) [PMID 17145710]; CFTR (Y2H) [PMID 17145710]